# NEUROG3 (neurogenin 3)

Organism: Homo sapiens
Source: PhosphoSitePlus regulatory sites

Modified sites with a known effect (3):
- R65 methylation: PRKLRARrGGRSRPK | function: protein degradation; intracellular localization | process: cell differentiation, induced; transcription, induced | note: PRMT1 R65 methylation allows differentiation  from EPs into pancreatic endocrine cells and regulation of transcriptional activity of NGN3 | PMID 37394590
- S174 phosphorylation: GDWGSLYsPVSQAGS | process: transcription, inhibited | PMID 28441528
- S183 phosphorylation: VSQAGSLsPAASLEE | process: transcription, inhibited | PMID 28441528

Protein type: Cell development/differentiation; DNA-binding; Transcription factor
UniProt: Q9Y4Z2
